Reaction: acetyl-CoA (MNXM1104266) + H(+) (MNXM1) + NADPH (MNXM738702) = NADP(+) (MNXM5) + CoA (MNXM727276) + acetaldehyde (MNXM75)
Mass and charge balanced.

The same reaction in each source database:
- SABIO-RK: H+ + NADPH + Acetyl-CoA = NADP+ + Coenzyme A + Acetaldehyde

Names: acetaldehyde dehydrogenase (acetylating)
EC numbers: 1.2.1.10 (acetaldehyde dehydrogenase (acetylating))
Source identifiers: SABIO-RK 11434
MetaNetX MNXR130506
